MTO1 (Homo sapiens): relations recorded in Comparative Toxicogenomics Database

MTO1 is affected by 2-methylcholine [PMID 21179406]; FR900359 [PMID 37730182]; N(alpha)-methyl-L-tryptophan [PMID 31054353]; Resveratrol [PMID 23557933]; acrylamide [PMID 28959563, 32763439]; all-trans-retinoic acid [PMID 33167477]; benzo[a]pyrene [PMID 27901495]; disodium selenite [PMID 18175754]; ethyl methanesulfonate [PMID 23649840]; formaldehyde [PMID 23649840]; hydrogen peroxide [PMID 18951874]; isotretinoin [PMID 20436886]; methyl methanesulfonate [PMID 23649840]; ozone [PMID 35430440]; paracetamol [PMID 21420995, 25704631, 33387578]; sunitinib [PMID 31533062]; temozolomide [PMID 31758290]; testosterone [PMID 33359661]; theophylline [PMID 18951874].